Organism: Homo sapiens
Source: UniProt tissue, tissue

Members (2):
- VIPR1, VIPR2

Category: T-cell lines HARRIS